MNXR207004: reaction in the MetaNetX namespace

Reaction: Timnodonyl carnitine [side 1] = Timnodonyl carnitine [side 2]
Mass and charge balanced. Transport between compartments.
Compounds:
- Timnodonyl carnitine (MNXM1560778; vmhM:tmndnccrn), C27H43NO4, charge 0, SMILES CC/C=C\C/C=C\C/C=C\C/C=C\C/C=C\CCCC(=O)O[C@H](CC(=O)[O-])C[N+](C)(C)C

The same reaction in each source database:
- VMH TMNDNCCRNt: Timnodonyl carnitine [cytosol] => Timnodonyl carnitine [mitochondrion]
